Text mining of the figure suggests these Homo sapiens genes: MTOR, APC, OTP, ATR, ATM, MDM2

Caption: Signaling pathways in GBM. Selected signaling pathways, such as VEGF, Wnt, NF-κB, mTOR, PI3K/AKT, and P53, are highlighted as examples of pathways studied in GBM
Paper: Glioblastoma multiforme: insights into pathogenesis, key signaling pathways, and therapeutic strategies. Ashkan Pouyan, et al. Mol Cancer. 2025;24(NA). PMC11863469, F3
Pathway figure: Signaling pathways in GBM
